Pathway figure: UM2 scheme
Paper: Solving gap metabolites and blocked reactions in genome-scale models: application to the metabolic network of Blattabacterium cuenoti. Miguel Ponce-de-León, et al. BMC Syst Biol. 2013;7:114-114. PMC3819652, F4

Caption: UM2 scheme. Schematic representation of the UM2 that corresponds to the Nucleotide Salvage Pathway. Reactions and metabolites are represented as in Figure . However, in this case the reactions with no gene association (i.e. orphan reactions), or wrong EC assignations, are represented with rounded rectangles and highlighted in yellow.
